Organism: Homo sapiens
Category: Drug Action

Compounds and other labels in the diagram:
Glutathione

Pathway: Glutathione Drug Metabolism Action Pathway (SMP0142617)